Curated chemical-gene interactions, Comparative Toxicogenomics Database
Organism: Homo sapiens

The compound results in increased expression of mRNA:
- GCLM, GPX2, GPX3, GSS, IMPDH2, SOD2 (PMID 18222062)

The compound affects the localization of protein:
- GAPDH (PMID 19628630)
- RELA (PMID 12697733)

The compound results in decreased expression of protein:
- BCL2L1 (PMID 12697733)

The compound results in decreased phosphorylation of protein:
- MAP2K1 (PMID 12697733)

The compound affects the activity of protein:
- TP53 (PMID 35435491)

The compound results in increased expression of protein:
- VAV1 (PMID 12697733)

Interactions in context:
- [Doxorubicin co-treated with Dexamethasone co-treated with Vincristine co-treated with Cytarabine co-treated with the compound co-treated with Methotrexate co-treated with Cyclophosphamide co-treated with Enzymes and Coenzymes] results in increased expression of BCL2 protein (PMID 21182165)
- the compound inhibits the reaction [CD28 protein results in increased activity of [NFKB1 protein binds to RELA protein]] (PMID 12697733)
- GSTM1 gene polymorphism affects the susceptibility to the compound (PMID 15713801)
- HLA-DQA1 gene polymorphism affects the susceptibility to the compound (PMID 25217962)
- HLA-DRB1 gene polymorphism affects the susceptibility to the compound (PMID 25217962)
- MOCOS gene SNP results in decreased oxidation of the compound (PMID 29935280)
- [MOCOS gene SNP results in decreased oxidation of the compound] which results in decreased chemical synthesis of 6-thiouric acid (PMID 29935280)
- [MOCOS gene SNP results in decreased oxidation of the compound] which results in decreased chemical synthesis of 6-thioxanthine (PMID 29935280)
- [MOCOS gene SNP results in decreased oxidation of the compound] which results in increased chemical synthesis of Thioguanine (PMID 29935280)
- MVP results in decreased susceptibility to the compound (PMID 19232821)
- NUDT15 gene SNP results in increased susceptibility to the compound (PMID 25108385)
- TPMT gene polymorphism affects the susceptibility to the compound (PMID 14505127)
- TPMT protein affects the metabolism of the compound (PMID 12509611)
- TYMS gene polymorphism affects the susceptibility to the compound (PMID 15713801)
- VDR gene polymorphism affects the susceptibility to the compound (PMID 15713801)

Effects on cell and tissue processes:
- the compound results in increased apoptotic process, in Cell Line, Tumor (PMID 10921050)
- the compound results in increased cell death, in Thorax, Cell Line, Tumor (PMID 24518598)
- the compound results in increased cell death, in Lung, Cell Line, Tumor (PMID 24518598)
- the compound results in increased cell death, in Hepatocytes, Cell Line, Transformed (PMID 28811125)
- the compound results in increased cell death, in Blood, Cell Line, Tumor (PMID 27099147)
- the compound results in decreased cellular metabolic process, in Colon, Epithelial Cells, Cell Line, Transformed (PMID 34416244)
- [the compound results in decreased cellular metabolic process] which results in increased abundance of 6-thioguanosine 5'-diphosphate, in Colon, Epithelial Cells, Cell Line, Transformed (PMID 34416244)
- [the compound results in decreased cellular metabolic process] which results in increased abundance of 6-thioguanosine 5'-triphosphate, in Colon, Epithelial Cells, Cell Line, Transformed (PMID 34416244)
- the compound results in increased positive regulation of cell death, in Lung, Cell Line, Tumor (PMID 19232821)

Compound: Mercaptopurine (MeSH D015122)
